Pathway figure: The Target of Rapamycin (TOR) pathway antagonizes pha-4/FoxA to control development and aging
Paper: The Target of Rapamycin (TOR) pathway antagonizes pha-4/FoxA to control development and aging. Karyn L. Sheaffer, et al. Curr Biol. ;18(18):1355-1364. PMC2615410, F6

Caption: See the Discussion for an explanation of these models.
